Enzymes (part 25 of 31)
KEGG BRITE hierarchy ko01000

[3. Hydrolases]
      K03426 NUDT12_13, nudC; NAD+ diphosphatase [EC:3.6.1.22]
      K26956 NUDT2_6_7_10; ADP-ribose/NAD+ diphosphatase [EC:3.6.1.13 3.6.1.22]
    3.6.1.23 dUTP diphosphatase
      K01520 dut, DUT; dUTP diphosphatase [EC:3.6.1.23]
      K26406 dut; Rudiviridae probable dUTP diphosphatase [EC:3.6.1.23]
      K26424 E165R; Asfivirus dUTP diphosphatase [EC:3.6.1.23]
      K26529 F2L; Poxviridae dUTP diphosphatase [EC:3.6.1.23]
    3.6.1.24 nucleoside phosphoacylhydrolase
    3.6.1.25 triphosphatase
      K18446 ygiF; triphosphatase [EC:3.6.1.25]
    3.6.1.26 CDP-diacylglycerol diphosphatase
      K01521 cdh; CDP-diacylglycerol pyrophosphatase [EC:3.6.1.26]
    3.6.1.27 undecaprenyl-diphosphate phosphatase
      K01096 pgpB; phosphatidylglycerophosphatase B [EC:3.1.3.27 3.6.1.75 3.1.3.4 3.6.1.27]
      K06153 bacA; undecaprenyl-diphosphatase [EC:3.6.1.27]
      K19302 bcrC; undecaprenyl-diphosphatase [EC:3.6.1.27]
    3.6.1.28 thiamine-triphosphatase
      K05307 THTPA; thiamine-triphosphatase [EC:3.6.1.28]
    3.6.1.29 bis(5'-adenosyl)-triphosphatase
      K01522 FHIT; bis(5'-adenosyl)-triphosphatase [EC:3.6.1.29]
      K18424 ENPP4; ectonucleotide pyrophosphatase/phosphodiesterase family member 4 [EC:3.6.1.29]
    3.6.1.31 phosphoribosyl-ATP diphosphatase
      K01523 hisE; phosphoribosyl-ATP pyrophosphohydrolase [EC:3.6.1.31]
      K11755 hisIE; phosphoribosyl-AMP cyclohydrolase / phosphoribosyl-ATP pyrophosphohydrolase [EC:3.5.4.19 3.6.1.31]
      K14152 HIS4; phosphoribosyl-ATP pyrophosphohydrolase / phosphoribosyl-AMP cyclohydrolase / histidinol dehydrogenase [EC:3.6.1.31 3.5.4.19 1.1.1.23]
    3.6.1.39 thymidine-triphosphatase
    3.6.1.40 guanosine-5'-triphosphate,3'-diphosphate phosphatase
      K01524 ppx-gppA; exopolyphosphatase / guanosine-5'-triphosphate,3'-diphosphate pyrophosphatase [EC:3.6.1.11 3.6.1.40]
    3.6.1.41 bis(5'-nucleosyl)-tetraphosphatase (symmetrical)
      K01525 apaH; bis(5'-nucleosyl)-tetraphosphatase (symmetrical) [EC:3.6.1.41]
      K28933 yqeK; bis(5'-nucleosyl)-tetraphosphatase (symmetrical) [EC:3.6.1.41]
    3.6.1.42 guanosine-diphosphatase
      K01526 E3.6.1.42; guanosine-diphosphatase [EC:3.6.1.42]
    3.6.1.43 dolichyldiphosphatase
      K07252 DOLPP1; dolichyldiphosphatase [EC:3.6.1.43]
    3.6.1.44 oligosaccharide-diphosphodolichol diphosphatase
    3.6.1.45 UDP-sugar diphosphatase
      K08077 NUDT14; UDP-sugar diphosphatase [EC:3.6.1.45]
      K11751 ushA; 5'-nucleotidase / UDP-sugar diphosphatase [EC:3.1.3.5 3.6.1.45]
      K26954 NUDT22; UDP-sugar diphosphatase [EC:3.6.1.45]
    3.6.1.52 diphosphoinositol-polyphosphate diphosphatase
      K07766 E3.6.1.52; diphosphoinositol-polyphosphate diphosphatase [EC:3.6.1.52]
      K26430 D250R; Asfivirus mRNA-decapping protein g5R [EC:3.1.3.- 3.6.1.52]
    3.6.1.53 Mn2+-dependent ADP-ribose/CDP-alcohol diphosphatase
      K01517 ADPRM; manganese-dependent ADP-ribose/CDP-alcohol diphosphatase [EC:3.6.1.13 3.6.1.16 3.6.1.53]
    3.6.1.54 UDP-2,3-diacylglucosamine diphosphatase
      K03269 lpxH; UDP-2,3-diacylglucosamine hydrolase [EC:3.6.1.54]
      K09949 lpxI; UDP-2,3-diacylglucosamine hydrolase [EC:3.6.1.54]
    3.6.1.55 8-oxo-dGTP diphosphatase
      K03574 mutT, NUDT15, MTH2; 8-oxo-dGTP diphosphatase [EC:3.6.1.55]
      K17816 NUDT1, MTH1; 8-oxo-dGTP diphosphatase / 2-hydroxy-dATP diphosphatase [EC:3.6.1.55 3.6.1.56]
      K27537 PCD1; 2-hydroxy-dATP diphosphatase / coenzyme A diphosphatase [EC:3.6.1.55 3.6.1.77]
    3.6.1.56 2-hydroxy-dATP diphosphatase
      K17816 NUDT1, MTH1; 8-oxo-dGTP diphosphatase / 2-hydroxy-dATP diphosphatase [EC:3.6.1.55 3.6.1.56]
    3.6.1.57 UDP-2,4-diacetamido-2,4,6-trideoxy-beta-L-altropyranose hydrolase
      K15897 pseG; UDP-2,4-diacetamido-2,4,6-trideoxy-beta-L-altropyranose hydrolase [EC:3.6.1.57]
    3.6.1.58 8-oxo-dGDP phosphatase
      K01554 K01554; 8-oxo-dGDP phosphatase [EC:3.6.1.58]
      K13987 NUDT5; ADP-ribose diphosphatase / 8-oxo-dGDP phosphatase / ADP-D-ribose pyrophosphorylase [EC:3.6.1.13 3.6.1.58 2.7.7.96]
      K17817 NUDT18, MTH3; 8-oxo-dGDP phosphatase [EC:3.6.1.58]
    3.6.1.59 5'-(N7-methyl 5'-triphosphoguanosine)-[mRNA] diphosphatase
      K12584 DCPS, DCS; m7GpppX diphosphatase [EC:3.6.1.59]
    3.6.1.60 diadenosine hexaphosphate hydrolase (AMP-forming)
    3.6.1.61 diadenosine hexaphosphate hydrolase (ATP-forming)
      K18445 ndx1; diadenosine hexaphosphate hydrolase (ATP-forming) [EC:3.6.1.61]
    3.6.1.62 5'-(N7-methylguanosine 5'-triphospho)-[mRNA] hydrolase
      K12613 DCP2; mRNA-decapping enzyme subunit 2 [EC:3.6.1.62]
      K16855 NUDT16; U8 snoRNA-decapping enzyme [EC:3.6.1.62 3.6.1.64]
    3.6.1.63 alpha-D-ribose 1-methylphosphonate 5-triphosphate diphosphatase
      K06162 phnM; alpha-D-ribose 1-methylphosphonate 5-triphosphate diphosphatase [EC:3.6.1.63]
    3.6.1.64 inosine diphosphate phosphatase
      K16855 NUDT16; U8 snoRNA-decapping enzyme [EC:3.6.1.62 3.6.1.64]
    3.6.1.65 (d)CTP diphosphatase
      K08320 nudG; (d)CTP diphosphatase [EC:3.6.1.65]
    3.6.1.66 XTP/dITP diphosphatase
      K01519 rdgB, ITPA; XTP/dITP diphosphohydrolase [EC:3.6.1.66]
    3.6.1.67 dihydroneopterin triphosphate diphosphatase
      K08310 nudB, ntpA; dihydroneopterin triphosphate diphosphatase [EC:3.6.1.67]
      K19965 folQ; dihydroneopterin triphosphate pyrophosphohydrolase [EC:3.6.1.67]
    3.6.1.68 geranyl diphosphate phosphohydrolase
      K20986 NUDX1; geranyl diphosphate phosphohydrolase [EC:3.6.1.68]
    3.6.1.69 8-oxo-(d)GTP phosphatase
      K23258 mutT1; 8-oxo-(d)GTP phosphatase [EC:3.6.1.69]
    3.6.1.70 guanosine-5'-diphospho-5'-[DNA] diphosphatase
      K10863 APTX; aprataxin [EC:3.6.1.70 3.6.1.71 3.6.1.72]
    3.6.1.71 adenosine-5'-diphospho-5'-[DNA] diphosphatase
      K10863 APTX; aprataxin [EC:3.6.1.70 3.6.1.71 3.6.1.72]
    3.6.1.72 DNA-3'-diphospho-5'-guanosine diphosphatase
      K10863 APTX; aprataxin [EC:3.6.1.70 3.6.1.71 3.6.1.72]
    3.6.1.73 inosine/xanthosine triphosphatase
      K01529 yjjX; inosine/xanthosine triphosphatase [EC:3.6.1.73]
    3.6.1.74 mRNA 5'-phosphatase
      K01098 CET1; polynucleotide 5'-triphosphatase [EC:3.6.1.74]
      K13917 RNGTT; mRNA-capping enzyme [EC:2.7.7.50 3.6.1.74]
    3.6.1.75 diacylglycerol diphosphate phosphatase
      K01096 pgpB; phosphatidylglycerophosphatase B [EC:3.1.3.27 3.6.1.75 3.1.3.4 3.6.1.27]
      K18693 DPP1, DPPL, PLPP4_5; diacylglycerol diphosphate phosphatase / phosphatidate phosphatase [EC:3.6.1.75 3.1.3.4]
    3.6.1.76 prenyl-diphosphate phosphatase
      K25520 E3.6.1.76; prenyl-diphosphate phosphatase [EC:3.6.1.76]
    3.6.1.77 coenzyme A diphosphatase
      K13355 NUDT19; acyl-coenzyme A diphosphatase NUDT19, mitochondrial [EC:3.6.1.77]
      K17879 NUDT7; peroxisomal coenzyme A diphosphatase NUDT7 [EC:3.6.1.77]
      K18568 thnR; coenzyme A diphosphatase [EC:3.6.1.77]
      K27537 PCD1; 2-hydroxy-dATP diphosphatase / coenzyme A diphosphatase [EC:3.6.1.55 3.6.1.77]
  3.6.2 In sulfonyl-containing anhydrides
    3.6.2.1 adenylylsulfatase
      K22966 HINT4; sulfate adenylyltransferase (ADP) / adenylylsulfatase [EC:2.7.7.5 3.6.2.1]
    3.6.2.2 phosphoadenylylsulfatase
  3.6.4 Acting on acid anhydrides to facilitate cellular and subcellular movement
    3.6.4.6 vesicle-fusing ATPase
      K06027 NSF, SEC18; vesicle-fusing ATPase [EC:3.6.4.6]
    3.6.4.7 peroxisome-assembly ATPase
      K18798 AFG1, LACE1; peroxisome-assembly ATPase [EC:3.6.4.7]
  3.6.5 Acting on GTP to facilitate cellular and subcellular movement
    3.6.5.1 heterotrimeric G-protein GTPase
    3.6.5.2 small monomeric GTPase
      K07893 RAB6; Ras-related protein Rab-6 [EC:3.6.5.2]
      K07897 RAB7A, YPT7; Ras-related protein Rab-7A [EC:3.6.5.2]
    3.6.5.3 protein-synthesizing GTPase
    3.6.5.4 signal-recognition-particle GTPase
      K03106 SRP54, ffh; signal recognition particle subunit SRP54 [EC:3.6.5.4]
    3.6.5.5 dynamin GTPase
      K01528 DNM1_3; dynamin 1/3 [EC:3.6.5.5]
      K17065 DNM1L, DNM1; dynamin 1-like protein [EC:3.6.5.5]
      K17079 OPA1; optic atrophy protein 1 [EC:3.6.5.5]
      K23484 DNM2; dynamin 2 [EC:3.6.5.5]
    3.6.5.6 tubulin GTPase
3.7 Acting on carbon-carbon bonds
  3.7.1 In ketonic substances
    3.7.1.1 oxaloacetase
    3.7.1.2 fumarylacetoacetase
      K01555 FAH, fahA; fumarylacetoacetase [EC:3.7.1.2]
      K16171 faaH; fumarylacetoacetate (FAA) hydrolase [EC:3.7.1.2]
    3.7.1.3 kynureninase
      K01556 KYNU, kynU; kynureninase [EC:3.7.1.3]
    3.7.1.4 phloretin hydrolase
      K22906 phy; phloretin hydrolase [EC:3.7.1.4]
    3.7.1.5 acylpyruvate hydrolase
      K01557 FAHD1; acylpyruvate hydrolase [EC:3.7.1.5]
      K16164 K16164; acylpyruvate hydrolase [EC:3.7.1.5]
    3.7.1.6 acetylpyruvate hydrolase
    3.7.1.7 beta-diketone hydrolase
      K28957 oph; beta-diketone hydrolase [EC:3.7.1.7]
    3.7.1.8 2,6-dioxo-6-phenylhexa-3-enoate hydrolase
      K10222 bphD; 2,6-dioxo-6-phenylhexa-3-enoate hydrolase [EC:3.7.1.8]
    3.7.1.9 2-hydroxymuconate-6-semialdehyde hydrolase
      K10216 dmpD, xylF; 2-hydroxymuconate-semialdehyde hydrolase [EC:3.7.1.9]
    3.7.1.10 cyclohexane-1,3-dione hydrolase
    3.7.1.11 cyclohexane-1,2-dione hydrolase
    3.7.1.12 cobalt-precorrin 5A hydrolase
      K02189 cbiG; cobalt-precorrin 5A hydrolase [EC:3.7.1.12]
      K13541 cbiGH-cobJ; cobalt-precorrin 5A hydrolase / cobalt-factor III methyltransferase / precorrin-3B C17-methyltransferase [EC:3.7.1.12 2.1.1.272 2.1.1.131]
    3.7.1.13 2-hydroxy-6-oxo-6-(2-aminophenyl)hexa-2,4-dienoate hydrolase
      K15756 carC; 2-hydroxy-6-oxo-6-(2'-aminophenyl)hexa-2,4-dienoate hydrolase [EC:3.7.1.13]
    3.7.1.14 2-hydroxy-6-oxonona-2,4-dienedioate hydrolase
      K05714 mhpC; 2-hydroxy-6-oxonona-2,4-dienedioate hydrolase [EC:3.7.1.14]
    3.7.1.17 4,5:9,10-diseco-3-hydroxy-5,9,17-trioxoandrosta-1(10),2-diene-4-oate hydrolase
      K16050 hsaD; 4,5:9,10-diseco-3-hydroxy-5,9,17-trioxoandrosta-1(10),2-diene-4-oate hydrolase [EC:3.7.1.17]
    3.7.1.18 6-oxocamphor hydrolase
      K20765 camK; 6-oxocamphor hydrolase [EC:3.7.1.18]
    3.7.1.19 2,6-dihydroxypseudooxynicotine hydrolase
      K19188 dhponh; 2,6-dihydroxypseudooxynicotine hydrolase [EC:3.7.1.19]
    3.7.1.20 3-fumarylpyruvate hydrolase
      K16165 nagK; fumarylpyruvate hydrolase [EC:3.7.1.20]
    3.7.1.21 6-oxocyclohex-1-ene-1-carbonyl-CoA hydratase
      K07539 oah; 6-oxocyclohex-1-ene-carbonyl-CoA hydrolase [EC:3.7.1.21]
    3.7.1.22 3D-(3,5/4)-trihydroxycyclohexane-1,2-dione acylhydrolase (ring-opening)
      K03336 iolD; 3D-(3,5/4)-trihydroxycyclohexane-1,2-dione acylhydrolase (decyclizing) [EC:3.7.1.22]
    3.7.1.23 maleylpyruvate hydrolase
      K20758 hbzF; maleylpyruvate hydrolase [EC:3.7.1.23]
    3.7.1.24 2,4-diacetylphloroglucinol hydrolase
      K23519 phlG; 2,4-diacetylphloroglucinol hydrolase [EC:3.7.1.24]
    3.7.1.25 2-hydroxy-6-oxohepta-2,4-dienoate hydrolase
      K10702 todF; 2-hydroxy-6-oxohepta-2,4-dienoate hydrolase [EC:3.7.1.25]
    3.7.1.26 2,4-didehydro-3-deoxy-L-rhamnonate hydrolase
      K18336 lra6; 2,4-didehydro-3-deoxy-L-rhamnonate hydrolase [EC:3.7.1.26]
    3.7.1.28 3-oxoisoapionate-4-phosphate transcarboxylase/hydrolase
      K01559 oiaT; 3-oxoisoapionate-4-phosphate transcarboxylase/hydrolase [EC:3.7.1.28]
3.8 Acting on halide bonds
  3.8.1 In carbon-halide compounds
    3.8.1.2 (S)-2-haloacid dehalogenase
      K01560 E3.8.1.2; 2-haloacid dehalogenase [EC:3.8.1.2]
    3.8.1.3 haloacetate dehalogenase
      K01561 dehH; haloacetate dehalogenase [EC:3.8.1.3]
    3.8.1.5 haloalkane dehalogenase
      K01563 dhaA; haloalkane dehalogenase [EC:3.8.1.5]
    3.8.1.7 4-chlorobenzoyl-CoA dehalogenase
      K14418 fcbB; 4-chlorobenzoyl-CoA dehalogenase [EC:3.8.1.7]
    3.8.1.8 atrazine chlorohydrolase
      K05394 atzA; atrazine chlorohydrolase [EC:3.8.1.8]
    3.8.1.9 (R)-2-haloacid dehalogenase
    3.8.1.10 2-haloacid dehalogenase (configuration-inverting)
    3.8.1.11 2-haloacid dehalogenase (configuration-retaining)
  3.8.2 In phosphorus-halide compounds
    3.8.2.2 diisopropyl-fluorophosphatase
3.9 Acting on phosphorus-nitrogen bonds
  3.9.1 Acting on phosphorus-nitrogen bonds (only sub-subclass identified to date)
    3.9.1.1 phosphoamidase
    3.9.1.2 protein arginine phosphatase
      K20201 ywlE; protein arginine phosphatase [EC:3.9.1.2]
    3.9.1.3 phosphohistidine phosphatase
      K01112 PHPT1; phosphohistidine phosphatase [EC:3.9.1.3]
3.10 Acting on sulfur-nitrogen bonds
  3.10.1 Acting on sulfur-nitrogen bonds (only sub-subclass identified to date)
    3.10.1.1 N-sulfoglucosamine sulfohydrolase
      K01565 SGSH; N-sulfoglucosamine sulfohydrolase [EC:3.10.1.1]
    3.10.1.2 cyclamate sulfohydrolase
3.11 Acting on carbon-phosphorus bonds
  3.11.1 Acting on carbon-phosphorus bonds (only sub-subclass identified to date)
    3.11.1.1 phosphonoacetaldehyde hydrolase
      K05306 phnX; phosphonoacetaldehyde hydrolase [EC:3.11.1.1]
    3.11.1.2 phosphonoacetate hydrolase
      K19670 phnA; phosphonoacetate hydrolase [EC:3.11.1.2]
    3.11.1.3 phosphonopyruvate hydrolase
      K19669 pphA; phosphonopyruvate hydrolase [EC:3.11.1.3]
3.12 Acting on sulfur-sulfur bonds
  3.12.1 Acting on sulfur-sulfur bonds (only sub-subclass identified to date)
    3.12.1.1 trithionate hydrolase
    3.12.1.2 tetrathionate hydrolase
      K27925 tetH; tetrathionate hydrolase [EC:3.12.1.2]
3.13 Acting on carbon-sulfur bonds
  3.13.1 Acting on carbon-sulfur bonds
    3.13.1.1 UDP-sulfoquinovose synthase
      K06118 SQD1, sqdB; UDP-sulfoquinovose synthase [EC:3.13.1.1]
    3.13.1.3 2'-hydroxybiphenyl-2-sulfinate desulfinase
      K05977 dszB; 2'-hydroxybiphenyl-2-sulfinate desulfinase [EC:3.13.1.3]
    3.13.1.4 3-sulfinopropanoyl-CoA desulfinase
      K19966 acdDPN7; 3-sulfinopropanoyl-CoA desulfinase [EC:3.13.1.4]
    3.13.1.5 carbon disulfide hydrolase
      K20499 csh; carbon disulfide hydrolase [EC:3.13.1.5]
    3.13.1.6 [CysO sulfur-carrier protein]-S-L-cysteine hydrolase
      K21140 mec; [CysO sulfur-carrier protein]-S-L-cysteine hydrolase [EC:3.13.1.6]
    3.13.1.7 carbonyl sulfide hydrolase
      K22576 cos; carbonyl sulfide hydrolase [EC:3.13.1.7]
    3.13.1.9 S-inosyl-L-homocysteine hydrolase
      K01566 E3.13.1.9; S-inosyl-L-homocysteine hydrolase [EC:3.13.1.9]
  3.13.2 Thioether and trialkylsulfonium hydrolases
    3.13.2.1 adenosylhomocysteinase
      K01251 AHCY, ahcY; adenosylhomocysteinase [EC:3.13.2.1]
    3.13.2.3 (R)-S-adenosyl-L-methionine hydrolase (adenosine-forming)
      K22205 E3.13.2.3; S-adenosyl-L-methionine hydrolase (adenosine-forming) [EC:3.13.2.3]
    3.13.2.4 lanthipeptide synthase
      K20483 lanB, nisB, spaB, epiB; class I lanthipeptide synthase [EC:3.13.2.4]
      K20484 lanC, nisC, spaC, epiC; class I lanthipeptide synthase [EC:3.13.2.4]
      K24914 lanKC, ramC, amfT; class III lanthionine synthetase [EC:3.13.2.4]
      K27862 lanM, procM; class II lanthipeptide synthase [EC:3.13.2.4]
      K27863 lanL, venL; class IV lanthipeptide synthase [EC:3.13.2.4]

[4. Lyases]
4.1 Carbon-carbon lyases
  4.1.1 Carboxy-lyases
    4.1.1.1 pyruvate decarboxylase
      K01568 PDC, pdc; pyruvate decarboxylase [EC:4.1.1.1]
    4.1.1.2 oxalate decarboxylase
      K01569 oxdD; oxalate decarboxylase [EC:4.1.1.2]
    4.1.1.4 acetoacetate decarboxylase
      K01574 adc; acetoacetate decarboxylase [EC:4.1.1.4]
    4.1.1.5 acetolactate decarboxylase
      K01575 alsD, budA, aldC; acetolactate decarboxylase [EC:4.1.1.5]
    4.1.1.6 cis-aconitate decarboxylase
      K17724 IRG1; aconitate decarboxylase [EC:4.1.1.6]
    4.1.1.7 benzoylformate decarboxylase
      K01576 mdlC; benzoylformate decarboxylase [EC:4.1.1.7]
    4.1.1.8 oxalyl-CoA decarboxylase
      K01577 oxc; oxalyl-CoA decarboxylase [EC:4.1.1.8]
    4.1.1.9 malonyl-CoA decarboxylase
      K01578 MLYCD; malonyl-CoA decarboxylase [EC:4.1.1.9]
    4.1.1.11 aspartate 1-decarboxylase
      K01579 panD; aspartate 1-decarboxylase [EC:4.1.1.11]
      K18933 mfnA, adc; tyrosine decarboxylase / aspartate 1-decarboxylase [EC:4.1.1.25 4.1.1.11]
      K18966 GADL1, CSAD; sulfinoalanine decarboxylase / aspartate 1-decarboxylase [EC:4.1.1.29 4.1.1.11]
      K24264 panP; aspartate 1-decarboxylase [EC:4.1.1.11]
    4.1.1.12 aspartate 4-decarboxylase
      K09758 asdA; aspartate 4-decarboxylase [EC:4.1.1.12]
    4.1.1.14 valine decarboxylase
    4.1.1.15 glutamate decarboxylase
      K01580 E4.1.1.15, gadB, gadA, GAD; glutamate decarboxylase [EC:4.1.1.15]
    4.1.1.16 hydroxyglutamate decarboxylase
    4.1.1.17 ornithine decarboxylase
      K01581 E4.1.1.17, ODC1, speC, speF; ornithine decarboxylase [EC:4.1.1.17]
    4.1.1.18 lysine decarboxylase
      K01582 E4.1.1.18, ldcC, cadA; lysine decarboxylase [EC:4.1.1.18]
      K28682 desA, bibA; lysine decarboxylase [EC:4.1.1.18]
    4.1.1.19 arginine decarboxylase
      K01583 E4.1.1.19; arginine decarboxylase [EC:4.1.1.19]
      K01584 adiA; arginine decarboxylase [EC:4.1.1.19]
      K01585 speA; arginine decarboxylase [EC:4.1.1.19]
      K02626 pdaD; arginine decarboxylase [EC:4.1.1.19]
    4.1.1.20 diaminopimelate decarboxylase
      K01586 lysA; diaminopimelate decarboxylase [EC:4.1.1.20]
      K12526 lysAC; bifunctional diaminopimelate decarboxylase / aspartate kinase [EC:4.1.1.20 2.7.2.4]
    4.1.1.21 phosphoribosylaminoimidazole carboxylase
      K01587 PAICS; phosphoribosylaminoimidazole carboxylase / phosphoribosylaminoimidazole-succinocarboxamide synthase [EC:4.1.1.21 6.3.2.6]
      K11808 ADE2; phosphoribosylaminoimidazole carboxylase [EC:4.1.1.21]
    4.1.1.22 histidine decarboxylase
      K01590 hdc, HDC; histidine decarboxylase [EC:4.1.1.22]
    4.1.1.23 orotidine-5'-phosphate decarboxylase
      K01591 pyrF; orotidine-5'-phosphate decarboxylase [EC:4.1.1.23]
      K13421 UMPS; uridine monophosphate synthetase [EC:2.4.2.10 4.1.1.23]
    4.1.1.24 aminobenzoate decarboxylase
    4.1.1.25 tyrosine decarboxylase
      K01592 TYDC; tyrosine decarboxylase [EC:4.1.1.25]
      K18933 mfnA, adc; tyrosine decarboxylase / aspartate 1-decarboxylase [EC:4.1.1.25 4.1.1.11]
      K22329 TDC-1; tyrosine decarboxylase [EC:4.1.1.25]
      K22330 tyrDC; tyrosine decarboxylase [EC:4.1.1.25]
      K29212 TYDC; L-tyrosine/L-DOPA decarboxylase [EC:4.1.1.25 4.1.1.28]
    4.1.1.28 aromatic-L-amino-acid decarboxylase
      K01593 DDC, TDC; aromatic-L-amino-acid/L-tryptophan decarboxylase [EC:4.1.1.28 4.1.1.105]
      K29212 TYDC; L-tyrosine/L-DOPA decarboxylase [EC:4.1.1.25 4.1.1.28]
    4.1.1.29 sulfinoalanine decarboxylase
      K18966 GADL1, CSAD; sulfinoalanine decarboxylase / aspartate 1-decarboxylase [EC:4.1.1.29 4.1.1.11]
    4.1.1.30 pantothenoylcysteine decarboxylase
    4.1.1.31 phosphoenolpyruvate carboxylase
      K01595 ppc; phosphoenolpyruvate carboxylase [EC:4.1.1.31]
    4.1.1.32 phosphoenolpyruvate carboxykinase (GTP)
      K01596 E4.1.1.32, pckA, PCK; phosphoenolpyruvate carboxykinase (GTP) [EC:4.1.1.32]
    4.1.1.33 diphosphomevalonate decarboxylase
      K01597 MVD, mvaD; diphosphomevalonate decarboxylase [EC:4.1.1.33]
    4.1.1.34 dehydro-L-gulonate decarboxylase
      K28954 C11ORF54, BKGD; dehydro-L-gulonate decarboxylase [EC:4.1.1.34]
    4.1.1.35 UDP-glucuronate decarboxylase
      K08678 UXS1, uxs; UDP-glucuronate decarboxylase [EC:4.1.1.35]
    4.1.1.36 phosphopantothenoylcysteine decarboxylase
      K01598 PPCDC, coaC; phosphopantothenoylcysteine decarboxylase [EC:4.1.1.36]
      K13038 coaBC, dfp; phosphopantothenoylcysteine decarboxylase / phosphopantothenate---cysteine ligase [EC:4.1.1.36 6.3.2.5]
    4.1.1.37 uroporphyrinogen decarboxylase
      K01599 hemE, UROD; uroporphyrinogen decarboxylase [EC:4.1.1.37]
    4.1.1.38 phosphoenolpyruvate carboxykinase (diphosphate)
      K20370 PEPCK; phosphoenolpyruvate carboxykinase (diphosphate) [EC:4.1.1.38]
    4.1.1.39 ribulose-bisphosphate carboxylase
      K01601 rbcL, cbbL; ribulose-bisphosphate carboxylase large chain [EC:4.1.1.39]
      K01602 rbcS, cbbS; ribulose-bisphosphate carboxylase small chain [EC:4.1.1.39]
    4.1.1.40 hydroxypyruvate decarboxylase
    4.1.1.42 carnitine decarboxylase
    4.1.1.43 phenylpyruvate decarboxylase
    4.1.1.44 4-carboxymuconolactone decarboxylase
      K01607 pcaC; 4-carboxymuconolactone decarboxylase [EC:4.1.1.44]
      K14727 pcaL; 3-oxoadipate enol-lactonase / 4-carboxymuconolactone decarboxylase [EC:3.1.1.24 4.1.1.44]
    4.1.1.45 aminocarboxymuconate-semialdehyde decarboxylase
      K03392 ACMSD; aminocarboxymuconate-semialdehyde decarboxylase [EC:4.1.1.45]
    4.1.1.46 o-pyrocatechuate decarboxylase
      K14333 DHBD; 2,3-dihydroxybenzoate decarboxylase [EC:4.1.1.46]
    4.1.1.47 tartronate-semialdehyde synthase
      K01608 gcl; tartronate-semialdehyde synthase [EC:4.1.1.47]
    4.1.1.48 indole-3-glycerol-phosphate synthase
      K01609 trpC; indole-3-glycerol phosphate synthase [EC:4.1.1.48]
      K01656 TRP3; anthranilate synthase / indole-3-glycerol phosphate synthase [EC:4.1.3.27 4.1.1.48]
      K13498 trpCF; indole-3-glycerol phosphate synthase / phosphoribosylanthranilate isomerase [EC:4.1.1.48 5.3.1.24]
      K13501 TRP1; anthranilate synthase / indole-3-glycerol phosphate synthase / phosphoribosylanthranilate isomerase [EC:4.1.3.27 4.1.1.48 5.3.1.24]
    4.1.1.49 phosphoenolpyruvate carboxykinase (ATP)
      K01610 pckA; phosphoenolpyruvate carboxykinase (ATP) [EC:4.1.1.49]
    4.1.1.50 adenosylmethionine decarboxylase
      K01611 speD, AMD1; S-adenosylmethionine decarboxylase [EC:4.1.1.50]
    4.1.1.51 3-hydroxy-2-methylpyridine-4,5-dicarboxylate 4-decarboxylase
      K18613 K18613; 3-hydroxy-2-methylpyridine-4,5-dicarboxylate 4-decarboxylase [EC:4.1.1.51]
    4.1.1.52 6-methylsalicylate decarboxylase
      K22213 PATG; 6-methylsalicylate decarboxylase [EC:4.1.1.52]
    4.1.1.53 phenylalanine decarboxylase
      K22427 AADC; phenylalanine decarboxylase [EC:4.1.1.53]
    4.1.1.54 dihydroxyfumarate decarboxylase
    4.1.1.55 4,5-dihydroxyphthalate decarboxylase
      K04102 pht5; 4,5-dihydroxyphthalate decarboxylase [EC:4.1.1.55]
    4.1.1.56 3-oxolaurate decarboxylase
    4.1.1.57 methionine decarboxylase
    4.1.1.58 orsellinate decarboxylase
    4.1.1.59 gallate decarboxylase
      K22958 lpdC; gallate decarboxylase subunit C [EC:4.1.1.59]
    4.1.1.60 stipitatonate decarboxylase
    4.1.1.61 4-hydroxybenzoate decarboxylase
      K01612 bsdC; vanillate/4-hydroxybenzoate decarboxylase subunit C [EC:4.1.1.- 4.1.1.61]
      K16239 bsdC; 4-hydroxybenzoate decarboxylase subunit C [EC:4.1.1.61]
      K21759 bsdD; vanillate/4-hydroxybenzoate decarboxylase subunit D [EC:4.1.1.- 4.1.1.61]
    4.1.1.62 gentisate decarboxylase
    4.1.1.63 protocatechuate decarboxylase
    4.1.1.64 2,2-dialkylglycine decarboxylase (pyruvate)
      K00596 E4.1.1.64; 2,2-dialkylglycine decarboxylase (pyruvate) [EC:4.1.1.64]
    4.1.1.65 phosphatidylserine decarboxylase
      K01613 psd, PISD; phosphatidylserine decarboxylase [EC:4.1.1.65]
    4.1.1.66 uracil-5-carboxylate decarboxylase
    4.1.1.67 UDP-galacturonate decarboxylase
    4.1.1.68 5-oxopent-3-ene-1,2,5-tricarboxylate decarboxylase
      K05921 hpaG; 5-oxopent-3-ene-1,2,5-tricarboxylate decarboxylase / 2-hydroxyhepta-2,4-diene-1,7-dioate isomerase [EC:4.1.1.68 5.3.3.-]
    4.1.1.69 3,4-dihydroxyphthalate decarboxylase
      K18256 phtC; 3,4-dihydroxyphthalate decarboxylase [EC:4.1.1.69]
    4.1.1.71 2-oxoglutarate decarboxylase
      K01616 kgd; multifunctional 2-oxoglutarate metabolism enzyme [EC:2.2.1.5 4.1.1.71 1.2.4.2 2.3.1.61]
    4.1.1.72 branched-chain-2-oxoacid decarboxylase
      K27601 kdcA; branched-chain-2-oxoacid decarboxylase [EC:4.1.1.72]
    4.1.1.73 tartrate decarboxylase
      K07246 ttuC, dmlA; tartrate dehydrogenase/decarboxylase / D-malate dehydrogenase [EC:1.1.1.93 4.1.1.73 1.1.1.83]
    4.1.1.74 indolepyruvate decarboxylase
      K04103 ipdC; indolepyruvate decarboxylase [EC:4.1.1.74]
    4.1.1.75 5-guanidino-2-oxopentanoate decarboxylase
      K12253 aruI; 5-guanidino-2-oxopentanoate decarboxylase [EC:4.1.1.75]
    4.1.1.76 arylmalonate decarboxylase
      K06033 E4.1.1.76; arylmalonate decarboxylase [EC:4.1.1.76]
    4.1.1.77 2-oxo-3-hexenedioate decarboxylase
      K01617 dmpH, xylI, nahK; 2-oxo-3-hexenedioate decarboxylase [EC:4.1.1.77]
    4.1.1.78 acetylenedicarboxylate decarboxylase
    4.1.1.79 sulfopyruvate decarboxylase
      K06034 comD; sulfopyruvate decarboxylase subunit alpha [EC:4.1.1.79]
      K13039 comE; sulfopyruvate decarboxylase subunit beta [EC:4.1.1.79]
      K24393 comDE; sulfopyruvate decarboxylase [EC:4.1.1.79]
    4.1.1.80 4-hydroxyphenylpyruvate decarboxylase
    4.1.1.81 threonine-phosphate decarboxylase
      K04720 cobD; threonine-phosphate decarboxylase [EC:4.1.1.81]
    4.1.1.82 phosphonopyruvate decarboxylase
      K09459 E4.1.1.82; phosphonopyruvate decarboxylase [EC:4.1.1.82]
    4.1.1.83 4-hydroxyphenylacetate decarboxylase
      K18427 hpdB; 4-hydroxyphenylacetate decarboxylase large subunit [EC:4.1.1.83]
      K18428 hpdC; 4-hydroxyphenylacetate decarboxylase small subunit [EC:4.1.1.83]
    4.1.1.84 D-dopachrome decarboxylase
      K10028 DDT; D-dopachrome decarboxylase [EC:4.1.1.84]
    4.1.1.85 3-dehydro-L-gulonate-6-phosphate decarboxylase
      K03078 ulaD, sgaH, sgbH; 3-dehydro-L-gulonate-6-phosphate decarboxylase [EC:4.1.1.85]
    4.1.1.86 diaminobutyrate decarboxylase
      K13745 ddc; L-2,4-diaminobutyrate decarboxylase [EC:4.1.1.86]
    4.1.1.87 malonyl-[malonate decarboxylase] decarboxylase
      K13932 mdcD; malonate decarboxylase beta subunit [EC:4.1.1.87]
      K13933 mdcE; malonate decarboxylase gamma subunit [EC:4.1.1.87]
    4.1.1.88 biotin-independent malonate decarboxylase
    4.1.1.90 peptidyl-glutamate 4-carboxylase
      K10106 GGCX; vitamin K-dependent gamma-carboxylase [EC:4.1.1.90]
    4.1.1.91 salicylate decarboxylase
    4.1.1.92 indole-3-carboxylate decarboxylase
    4.1.1.93 pyrrole-2-carboxylate decarboxylase
      K28958 hudA; pyrrole-2-carboxylate decarboxylase [EC:4.1.1.93]
    4.1.1.94 ethylmalonyl-CoA decarboxylase
      K18426 ECHDC1; ethylmalonyl-CoA/methylmalonyl-CoA decarboxylase [EC:4.1.1.94 4.1.1.-]
    4.1.1.95 L-glutamyl-[BtrI acyl-carrier protein] decarboxylase
      K13560 btrK; L-glutamyl-[BtrI acyl-carrier protein] decarboxylase [EC:4.1.1.95]
    4.1.1.96 carboxynorspermidine decarboxylase
      K13747 nspC; carboxynorspermidine decarboxylase [EC:4.1.1.96]
    4.1.1.97 2-oxo-4-hydroxy-4-carboxy-5-ureidoimidazoline decarboxylase
      K13484 TTHL; 5-hydroxyisourate hydrolase / 2-oxo-4-hydroxy-4-carboxy-5-ureidoimidazoline decarboxylase [EC:3.5.2.17 4.1.1.97]
      K13485 PRHOXNB, URAD; 2-oxo-4-hydroxy-4-carboxy-5-ureidoimidazoline decarboxylase [EC:4.1.1.97]
      K16838 pucL; urate oxidase / 2-oxo-4-hydroxy-4-carboxy-5-ureidoimidazoline decarboxylase [EC:1.7.3.3 4.1.1.97]
      K16840 hpxQ; 2-oxo-4-hydroxy-4-carboxy-5-ureidoimidazoline decarboxylase [EC:4.1.1.97]
    4.1.1.98 4-hydroxy-3-polyprenylbenzoate decarboxylase
      K03182 ubiD; 4-hydroxy-3-polyprenylbenzoate decarboxylase [EC:4.1.1.98]
    4.1.1.99 phosphomevalonate decarboxylase
      K17942 pmd; phosphomevalonate decarboxylase [EC:4.1.1.99]
    4.1.1.100 prephenate decarboxylase
      K19546 bacA; prephenate decarboxylase [EC:4.1.1.100]
    4.1.1.101 malolactic enzyme
      K22212 mleA, mleS; malolactic enzyme [EC:4.1.1.101]
    4.1.1.102 phenacrylate decarboxylase
      K13727 pad, pdc, fdc; phenacrylate decarboxylase [EC:4.1.1.102]
      K20039 FDC1; phenacrylate decarboxylase [EC:4.1.1.102]
    4.1.1.103 gamma-resorcylate decarboxylase
      K20941 graF; gamma-resorcylate decarboxylase [EC:4.1.1.103]
    4.1.1.104 3-dehydro-4-phosphotetronate decarboxylase
      K22130 otnC; 3-dehydro-4-phosphotetronate decarboxylase [EC:4.1.1.104]
    4.1.1.105 L-tryptophan decarboxylase
      K01593 DDC, TDC; aromatic-L-amino-acid/L-tryptophan decarboxylase [EC:4.1.1.28 4.1.1.105]
      K22433 PSID; L-tryptophan decarboxylase [EC:4.1.1.105]
    4.1.1.106 fatty acid photodecarboxylase
      K22464 FAP; fatty acid photodecarboxylase [EC:4.1.1.106]
    4.1.1.107 3,4-dihydroxyphenylacetaldehyde synthase
      K01618 E4.1.1.107; 3,4-dihydroxyphenylacetaldehyde synthase [EC:4.1.1.107]
    4.1.1.108 4-hydroxyphenylacetaldehyde synthase
      K22327 TYRDC-2; 4-hydroxyphenylacetaldehyde synthase [EC:4.1.1.108]
    4.1.1.109 phenylacetaldehyde synthase
      K22328 PAAS; phenylacetaldehyde synthase [EC:4.1.1.109]
    4.1.1.110 bisphosphomevalonate decarboxylase
      K22813 E4.1.1.110; bisphosphomevalonate decarboxylase [EC:4.1.1.110]
    4.1.1.111 siroheme decarboxylase
      K22225 ahbAB; siroheme decarboxylase [EC:4.1.1.111]
    4.1.1.112 oxaloacetate decarboxylase
      K01003 bcpA; oxaloacetate decarboxylase [EC:4.1.1.112]
    4.1.1.113 trans-aconitate decarboxylase
      K22004 TAD1; trans-aconitate decarboxylase [EC:4.1.1.113]
    4.1.1.114 cis-3-alkyl-4-alkyloxetan-2-one decarboxylase
      K22318 oleB; cis-3-alkyl-4-acyloxetan-2-one decarboxylase [EC:4.1.1.114]
      K25044 oleBC; cis-3-alkyl-4-acyloxetan-2-one decarboxylase / olefin beta-lactone synthetase [EC:4.1.1.114 6.1.3.1]
    4.1.1.115 indoleacetate decarboxylase
      K23384 iad; indoleacetate decarboxylase [EC:4.1.1.115]
    4.1.1.116 D-ornithine/D-lysine decarboxylase
      K23385 dokD; D-ornithine/D-lysine decarboxylase [EC:4.1.1.116]
    4.1.1.117 2-[(L-alanin-3-ylcarbamoyl)methyl]-2-hydroxybutanedioate decarboxylase
      K23373 sbnH; 2-[(L-alanin-3-ylcarbamoyl)methyl]-2-hydroxybutanedioate decarboxylase [EC:4.1.1.117]
    4.1.1.118 isophthalyl-CoA decarboxylase
    4.1.1.119 phenylacetate decarboxylase
    4.1.1.120 3-oxoisoapionate decarboxylase
      K23248 oiaC; 3-oxoisoapionate decarboxylase [EC:4.1.1.120]
    4.1.1.121 3-oxoisoapionate-4-phosphate decarboxylase
      K24268 oiaX; 3-oxoisoapionate-4-phosphate decarboxylase [EC:4.1.1.121]
    4.1.1.122 L-cysteate decarboxylase
    4.1.1.123 phenyl-phosphate phosphatase/carboxylase
      K25932 ppcA; phenyl-phosphate phosphatase/carboxylase subunit alpha [EC:4.1.1.123]
      K25933 ppcB; phenyl-phosphate phosphatase/carboxylase subunit beta [EC:4.1.1.123]
      K25934 ppcC; phenyl-phosphate phosphatase/carboxylase subunit gamma [EC:4.1.1.123]
      K25935 ppcD; phenyl-phosphate phosphatase/carboxylase subunit delta [EC:4.1.1.123]
    4.1.1.124 malonyl-[acp] decarboxylase
      K00646 pksF, curC, aprD, corD; malonyl-[acp] decarboxylase [EC:4.1.1.124]
    4.1.1.125 4-carboxy-3-alkylbut-2-enoyl-[acp] decarboxylase
      K15313 pksI, corG; 4-carboxy-3-alkylbut-2-enoyl-[acp] decarboxylase [EC:4.1.1.125]
      K27305 aprG, curF; polyketide synthase / 4-carboxy-3-alkylbut-2-enoyl-[acp] decarboxylase [EC:4.1.1.125]
    4.1.1.126 anhydromevalonate phosphate decarboxylase
      K25518 E4.1.1.126; anhydromevalonate phosphate decarboxylase [EC:4.1.1.126]
    4.1.1.127 carboxyaminopropylagmatine decarboxylase
      K27684 capadc; carboxyaminopropylagmatine decarboxylase [EC:4.1.1.127]
    4.1.1.128 UDP-N-acetyl-alpha-D-glucosaminuronate decarboxylase
      K27853 wcaG; UDP-N-acetyl-alpha-D-glucosaminuronate decarboxylase [EC:4.1.1.128]
    4.1.1.129 1'-carboxy-chondrochloren decarboxylase
      K27855 cndG; 1'-carboxy-chondrochloren decarboxylase [EC:4.1.1.129]
    4.1.1.130 4-hydroxy-3-methoxy-5-polyprenylbenzoate decarboxylase
      K18586 COQ4; 4-hydroxy-3-methoxy-5-polyprenylbenzoate decarboxylase [EC:4.1.1.130]
    4.1.1.131 atrochrysone synthase
      K28716 tpcK; atrochrysone synthase [EC:4.1.1.131]
  4.1.2 Aldehyde-lyases
    4.1.2.2 ketotetrose-phosphate aldolase
    4.1.2.4 deoxyribose-phosphate aldolase
      K01619 deoC, DERA; deoxyribose-phosphate aldolase [EC:4.1.2.4]
    4.1.2.5 L-threonine aldolase
    4.1.2.8 indole-3-glycerol-phosphate lyase
      K13222 BX1, IGL; indole-3-glycerol-phosphate lyase [EC:4.1.2.8]
    4.1.2.9 phosphoketolase
      K01621 xfp, xpk; xylulose-5-phosphate/fructose-6-phosphate phosphoketolase [EC:4.1.2.9 4.1.2.22]
    4.1.2.10 (R)-mandelonitrile lyase
      K08248 MDL3; (R)-mandelonitrile lyase [EC:4.1.2.10]
      K20802 HNL; (R)-mandelonitrile lyase [EC:4.1.2.10]
    4.1.2.11 hydroxymandelonitrile lyase
      K08249 E4.1.2.11; hydroxymandelonitrile lyase [EC:4.1.2.11]
    4.1.2.12 2-dehydropantoate aldolase
    4.1.2.13 fructose-bisphosphate aldolase
      K01622 fbp; fructose 1,6-bisphosphate aldolase/phosphatase [EC:4.1.2.13 3.1.3.11]
      K01623 ALDO; fructose-bisphosphate aldolase, class I [EC:4.1.2.13]
      K01624 FBA, fbaA; fructose-bisphosphate aldolase, class II [EC:4.1.2.13]
      K11645 fbaB; fructose-bisphosphate aldolase, class I [EC:4.1.2.13]
      K16305 K16305; fructose-bisphosphate aldolase / 6-deoxy-5-ketofructose 1-phosphate synthase [EC:4.1.2.13 2.2.1.11]
      K16306 K16306; fructose-bisphosphate aldolase / 2-amino-3,7-dideoxy-D-threo-hept-6-ulosonate synthase [EC:4.1.2.13 2.2.1.10]
    4.1.2.14 2-dehydro-3-deoxy-phosphogluconate aldolase
      K01625 eda; 2-dehydro-3-deoxyphosphogluconate aldolase / (4S)-4-hydroxy-2-oxoglutarate aldolase [EC:4.1.2.14 4.1.3.42]
      K17463 dgaF; 2-dehydro-3-deoxy-phosphogluconate aldolase [EC:4.1.2.14]
      K28887 kdgA; 2-dehydro-3-deoxy-phosphogluconate/2-dehydro-3-deoxy-6-phosphogalactonate aldolase [EC:4.1.2.55 4.1.2.14]
    4.1.2.17 L-fuculose-phosphate aldolase
      K01628 fucA; L-fuculose-phosphate aldolase [EC:4.1.2.17]
    4.1.2.18 2-dehydro-3-deoxy-L-pentonate aldolase
    4.1.2.19 rhamnulose-1-phosphate aldolase
      K01629 rhaD; rhamnulose-1-phosphate aldolase [EC:4.1.2.19]
    4.1.2.20 2-dehydro-3-deoxyglucarate aldolase
      K01630 garL; 2-dehydro-3-deoxyglucarate aldolase [EC:4.1.2.20]
    4.1.2.21 2-dehydro-3-deoxy-6-phosphogalactonate aldolase
      K01631 dgoA; 2-dehydro-3-deoxyphosphogalactonate aldolase [EC:4.1.2.21]
    4.1.2.22 fructose-6-phosphate phosphoketolase
      K01621 xfp, xpk; xylulose-5-phosphate/fructose-6-phosphate phosphoketolase [EC:4.1.2.9 4.1.2.22]
    4.1.2.23 3-deoxy-D-manno-octulosonate aldolase
    4.1.2.24 dimethylaniline-N-oxide aldolase
    4.1.2.25 dihydroneopterin aldolase
      K01633 folB; 7,8-dihydroneopterin aldolase/epimerase/oxygenase [EC:4.1.2.25 5.1.99.8 1.13.11.81]
      K09739 mptD; dihydroneopterin aldolase [EC:4.1.2.25]
      K13939 FOL1; dihydroneopterin aldolase / 2-amino-4-hydroxy-6-hydroxymethyldihydropteridine diphosphokinase / dihydropteroate synthase [EC:4.1.2.25 2.7.6.3 2.5.1.15]
      K13940 sulD; dihydroneopterin aldolase / 2-amino-4-hydroxy-6-hydroxymethyldihydropteridine diphosphokinase [EC:4.1.2.25 2.7.6.3]
    4.1.2.26 phenylserine aldolase
    4.1.2.27 sphinganine-1-phosphate aldolase
      K01634 SGPL1, DPL1; sphinganine-1-phosphate aldolase [EC:4.1.2.27]
    4.1.2.28 2-dehydro-3-deoxy-D-pentonate aldolase
      K22397 yjhH, yagE; 2-dehydro-3-deoxy-D-pentonate aldolase [EC:4.1.2.28]
    4.1.2.29 5-dehydro-2-deoxyphosphogluconate aldolase
      K03339 iolJ; 6-phospho-5-dehydro-2-deoxy-D-gluconate aldolase [EC:4.1.2.29]
    4.1.2.32 trimethylamine-oxide aldolase
      K28979 tdm; trimethylamine-oxide aldolase [EC:4.1.2.32]
    4.1.2.33 fucosterol-epoxide lyase
    4.1.2.34 4-(2-carboxyphenyl)-2-oxobut-3-enoate aldolase
      K11949 phdJ; 4-(2-carboxyphenyl)-2-oxobut-3-enoate aldolase [EC:4.1.2.34]
    4.1.2.35 propioin synthase
    4.1.2.36 lactate aldolase
    4.1.2.38 benzoin aldolase
      K28959 bznB; benzoin aldolase [EC:4.1.2.38]
    4.1.2.40 tagatose-bisphosphate aldolase
      K01635 lacD; tagatose 1,6-diphosphate aldolase [EC:4.1.2.40]
      K08302 gatY-kbaY; tagatose 1,6-diphosphate aldolase GatY/KbaY [EC:4.1.2.40]
    4.1.2.42 D-threonine aldolase
      K19967 dta; D-threonine aldolase [EC:4.1.2.42]
    4.1.2.43 3-hexulose-6-phosphate synthase
      K08093 hxlA; 3-hexulose-6-phosphate synthase [EC:4.1.2.43]
      K13812 fae-hps; bifunctional enzyme Fae/Hps [EC:4.2.1.147 4.1.2.43]
      K13831 hps-phi; 3-hexulose-6-phosphate synthase / 6-phospho-3-hexuloisomerase [EC:4.1.2.43 5.3.1.27]
    4.1.2.44 2,3-epoxybenzoyl-CoA dihydrolase
      K15513 boxC; benzoyl-CoA-dihydrodiol lyase [EC:4.1.2.44]
    4.1.2.45 trans-o-hydroxybenzylidenepyruvate hydratase-aldolase
      K14585 nahE; trans-o-hydroxybenzylidenepyruvate hydratase-aldolase [EC:4.1.2.45]
    4.1.2.46 aliphatic (R)-hydroxynitrile lyase
      K14577 E4.1.2.46; aliphatic (R)-hydroxynitrile lyase [EC:4.1.2.46]
    4.1.2.47 (S)-hydroxynitrile lyase
      K13033 HNL; (S)-hydroxynitrile lyase [EC:4.1.2.47]
    4.1.2.48 low-specificity L-threonine aldolase
      K01620 ltaE; threonine aldolase [EC:4.1.2.48]
    4.1.2.49 L-allo-threonine aldolase
      K20801 ltaA; L-allo-threonine aldolase [EC:4.1.2.49]
    4.1.2.50 6-carboxytetrahydropterin synthase
      K01737 queD, ptpS, PTS; 6-pyruvoyltetrahydropterin/6-carboxytetrahydropterin synthase [EC:4.2.3.12 4.1.2.50]
    4.1.2.51 2-dehydro-3-deoxy-D-gluconate aldolase
